# AnsR regulon

Organism: Streptomyces avermitilis MA-4680
Source: RegPrecise 3
Regulator type: Transcription factor
Size: 4 genes in 1 operons
Method: comparative genomics reconstruction; positions are relative to the first gene's start codon

Regulated operons:
Operon ansR-ansP-ansA-aspA
  Site: ACCTGTCAGACAGCC at 4 (score 5.7)
  ansR (SAV_1318): L-asparagine operon repressor, GntR family
  ansP (SAV_1317): L-asparagine permease
  ansA (SAV_1316): L-asparaginase (EC 3.5.1.1)
  aspA (SAV_1315): Aspartate ammonia-lyase (EC 4.3.1.1)

Biological process: Aspartate utilization; Asparagine degradation
Regulator family: GntR/Others
Regulator locus tag: SAV_1318
Regulog: AnsR - Streptomycetaceae
